GDP-D-rhamnose biosynthesis

Organisms with evidence: Aneurinibacillus thermoaerophilus L420-91, Burkholderia cepacia, Campylobacter fetus, Helicobacter pylori, Pseudomonas aeruginosa, Pseudomonas syringae, Xanthomonas campestris
Source: MetaCyc

Reaction steps:
1. GDP-α-D-mannose => GDP-4-dehydro-α-D-rhamnose + H2O (EC 4.2.1.47; GDPMANDEHYDRA-RXN)
   enzyme: GDP-mannose 4,6-dehydratase [Escherichia coli], encoded by gmd (b2053); cofactors: NADP+; activated by Mg2+, Ca2+; inhibited by GDP-L-fucose (competitive), p-chloromercuriphenylsulfonate, GDP-α-D-glucose; located in cytosol
   enzyme: GDP-D-mannose dehydratase, gene not recorded; cofactors: NADP+
   enzyme: GDP-D-mannose 4,6-dehydratase [Pseudomonas aeruginosa], encoded by gmd (PA5453); cofactors: NAD(P)H
   enzyme: GDP-mannose 4,6-dehydratase [Streptomyces sp. FR-008], encoded by fscMIII (Q6W5P5)
   enzyme: GDP-D-mannose 4,6-dehydratase [Vibrio cholerae], encoded by rfbD (VC_0243)
   enzyme: GDP-mannose 4,6-dehydratase [Arabidopsis thaliana], encoded by MUR1 (At3g51160); cofactors: NADPH
   enzyme: GDP-α-D-mannose 4,6-dehydratase [Aggregatibacter actinomycetemcomitans], encoded by gmd (Q9JRN5)
   enzyme: GDP-mannose 4,6-dehydratase [Aneurinibacillus thermoaerophilus], encoded by gmd
2. GDP-4-dehydro-α-D-rhamnose + NAD(P)H + H+ => GDP-α-D-rhamnose + NAD(P)+ (EC 1.1.1.281, 1.1.1.187; GDP-4-DEHYDRO-D-RHAMNOSE-REDUCTASE-RXN)
   enzyme: GDP-4-dehydro-D-rhamnose reductase, gene not recorded
   enzyme: GDP-4-keto-6-deoxy-D-mannose reductase, gene not recorded
   enzyme: GDP-4-keto-6-deoxy-D-mannose reductase [Pseudomonas aeruginosa], encoded by rmd
   enzyme: GDP-4-keto-6-deoxy-D-mannose reductase [Aneurinibacillus thermoaerophilus], encoded by rmd

Genes (5): gmd, fscMIII, rfbD, MUR1, rmd

Identifier: GDPRHAMSYN-PWY
Synonyms: GDP-α-D-rhamnose biosynthesis
Pathway class: GDP-sugar Biosynthesis
Part of: superpathway of GDP-mannose-derived O-antigen building blocks biosynthesis
Linked pathways: GDP-α-D-mannose -> GDP-mannose metabolism
Expected taxonomic range: Bacillota; Pseudomonadota
Key reactions: GDP-4-keto-6-deoxy-D-mannose reductase
References: PMID 11096116, 11856318, 10477307, 14739333

Summary:
Although the deoxyhexose rhamnose is found in glycoconjugates of bacteria and plants (but not animals), the rare D-isoform is found only in the outer cell surface of bacteria. α-D-rhamnose is a constituent of the lipopolysaccharide of the plant pathogens Xanthomonas campestris and Pseudomonas syringae, and animal pathogens Pseudomonas aeruginosa, Burkholderia cepacia, Campylobacter fetus and Helicobacter pylori [PMID 14739333, 11856318, 11096116] and reviewed in [PMID 10477307]).

α-D-rhamnose is the nucleotide-activated donor of D-rhamnose units to the A-band lipopolysaccharide in Pseudomonas aeruginosa. This gram-negative organism synthesizes two variants of lipopolysaccharide, designated A-band and B-band. The O-antigen of the A-band lipopolysaccharide is a homopolymer of D-rhamnose residues arranged in repeating trisaccharide units, whereas the O-antigen of the B-band is a heteropolymer containing many different monosaccharides. Pseudomonas aeruginosa TAU-5 is a pathogen that causes opportunistic infections in animals and plants, and the lipopolysaccharide of the outer membrane contributes to its virulence. In [PMID 14739333], in [PMID 11856318], and reviewed in [PMID 10477307]). The biosynthesis of O-antigen in Escherichia coli is shown in MetaCyc pathway O-antigen building blocks biosynthesis (E. coli), although its composition is different from that of Pseudomonas aeruginosa TAU-5.

Aneurinibacillus thermoaerophilus L420-91 also has D-rhamnose residues on its surface. However, they are in the S-layer, a crystalline protein layer found on the outermost cell surface of many bacteria and archaea. The S-layer of this gram-positive, thermophilic bacterium is glycosylated with identical repeats of D-rhamnose and 3-acetamido-3,6-dideoxy-α-D-galactopyranose units (in [PMID 11096116]).

In this pathway, the final product is the D-rhamnose donor, GDP-D-rhamnose. It is synthesized from GDP-D-mannose in two steps, involving a dehydratase and a reductase. The precursor GDP-4-keto-6-deoxy-D-mannose is also a common intermediate for the synthesis of other GDP-monodeoxyhexoses such as: GDP-L-fucose, GDP-4-deoxy-D-talose, and GDP-deoxy-D-altrose; the GDP-dideoxyhexose GDP-colitose; and the GDP-dideoxy amino sugar GDP-D-perosamine (in [PMID 14739333], in [PMID 11856318], and in [PMID 11096116]). The biosynthesis of the starting substrate, GDP-D-mannose, is shown in the pathway link.
